A pathway curated in 24 organisms.

Members:
- Diacylglycerol O-acyltransferase 2 (EC 2.3.1.20, 2.3.1.76), 8 proteins: an acyl-CoA + a 1,2-diacyl-sn-glycerol = a triacyl-sn-glycerol + CoA; all-trans-retinol + an acyl-CoA = an all-trans-retinyl ester + CoA; 2-(9Z-octadecenoyl)-glycerol + (9Z)-octadecenoyl-CoA = 1,2-di-(9Z-octadecenoyl)-sn-glycerol + CoA; 1,2-di-(9Z-octadecenoyl)-sn-glycerol + (9Z)-octadecenoyl-CoA = 1,2,3-tri-(9Z-octadecenoyl)-glycerol + CoA; all-trans-retinol + hexadecanoyl-CoA = all-trans-retinyl hexadecanoate + CoA; 1-O-(9Z-octadecenyl)-glycerol + (9Z)-octadecenoyl-CoA = 1-O-(9Z-octadecyl)-3-(9Z-octadecenoyl)-glycerol + CoA; 1-(9Z-octadecenoyl)-glycerol + (9Z)-octadecenoyl-CoA = 1,2-di-(9Z-octadecenoyl)-glycerol + CoA; 1,2-di-(9Z-octadecenoyl)-sn-glycerol + hexadecanoyl-CoA = 1,2-di-(9Z)-octadecenoyl-3-hexadecanoyl-sn-glycerol + CoA; 1,3-di-(9Z-octadecenoyl)-glycerol + (9Z)-octadecenoyl-CoA = 1,2,3-tri-(9Z-octadecenoyl)-glycerol + CoA; 2,3-di-(9Z)-octadecenoyl-sn-glycerol + (9Z)-octadecenoyl-CoA = 1,2,3-tri-(9Z-octadecenoyl)-glycerol + CoA; 2-(9Z-octadecenoyl)-glycerol + hexadecanoyl-CoA = 1-hexadecanoyl-2-(9Z-octadecenoyl)-sn-glycerol + CoA
- Glycerol-3-phosphate acyltransferase 3 (EC 2.3.1.15, 2.3.1.51), 6 proteins: sn-glycerol 3-phosphate + an acyl-CoA = a 1-acyl-sn-glycero-3-phosphate + CoA; a 1-acyl-sn-glycero-3-phosphate + an acyl-CoA = a 1,2-diacyl-sn-glycero-3-phosphate + CoA; dodecanoyl-CoA + sn-glycerol 3-phosphate = 1-dodecanoyl-sn-glycerol 3-phosphate + CoA; sn-glycerol 3-phosphate + hexadecanoyl-CoA = 1-hexadecanoyl-sn-glycero-3-phosphate + CoA; sn-glycerol 3-phosphate + (9Z)-octadecenoyl-CoA = 1-(9Z-octadecenoyl)-sn-glycero-3-phosphate + CoA; (9Z,12Z)-octadecadienoyl-CoA + sn-glycerol 3-phosphate = 1-(9Z,12Z)-octadecadienoyl-sn-glycero-3-phosphate + CoA; 1-tetradecanoyl-sn-glycerol 3-phosphate + (9Z)-octadecenoyl-CoA = 1-tetradecanoyl-2-(9Z)-octadecenoyl-sn-glycero-3-phosphate + CoA; 1-hexadecanoyl-sn-glycero-3-phosphate + (9Z)-octadecenoyl-CoA = 1-hexadecanoyl-2-(9Z-octadecenoyl)-sn-glycero-3-phosphate + CoA; 1-(9Z-octadecenoyl)-sn-glycero-3-phosphate + (9Z)-octadecenoyl-CoA = 1,2-di-(9Z-octadecenoyl)-sn-glycero-3-phosphate + CoA; 1-(6Z,9Z,12Z-octadecatrienoyl)-sn-glycero-3-phosphate + (9Z)-octadecenoyl-CoA = (6Z,9Z,12Z)-octadecatrienoyl-2-(9Z)-octadecenoyl-sn-glycero-3-phosphate + CoA; 1-(9Z,12Z,15Z)-octadecatrienoyl-sn-glycero-3-phosphate + (9Z)-octadecenoyl-CoA = 1-(9Z,12Z,15Z)-octadecatrienoyl-2-(9Z)-octadecenoyl-sn-glycero-3-phosphate + CoA; 1-(9Z-octadecenoyl)-sn-glycero-3-phosphate + tetradecanoyl-CoA = 1-(9Z)-octadecenoyl-2-tetradecanoyl-sn-glycero-3-phosphate + CoA; 1-(9Z-octadecenoyl)-sn-glycero-3-phosphate + hexadecanoyl-CoA = 1-(9Z)-octadecenoyl-2-hexadecanoyl-sn-glycero-3-phosphate + CoA; 1-(9Z-octadecenoyl)-sn-glycero-3-phosphate + octadecanoyl-CoA = 1-(9Z-octadecenoyl)-2-octadecanoyl-sn-glycero-3-phosphate + CoA; 1-(9Z-octadecenoyl)-sn-glycero-3-phosphate + (9Z,12Z)-octadecadienoyl-CoA = 1-(9Z)-octadecenoyl-2-(9Z,12Z)-octadecadienoyl-sn-glycero-3-phosphate + CoA; 1-(5Z,8Z,11Z,14Z-eicosatetraenoyl)-sn-glycero-3-phosphate + (9Z)-octadecenoyl-CoA = 1-(5Z,8Z,11Z,14Z)-eicosatetraenoyl-2-(9Z)-octadecenoyl-sn-glycero-3-phosphate + CoA
- 2-acylglycerol O-acyltransferase 1 (EC 2.3.1.22), 5 proteins: a 2-acylglycerol + an acyl-CoA = a 1,2-diacylglycerol + CoA; 2-(9Z-octadecenoyl)-glycerol + butanoyl-CoA = 1-butanoyl-2-(9Z-octadecenoyl)-glycerol + CoA; 2-(9Z-octadecenoyl)-glycerol + octanoyl-CoA = 1-octanoyl-2-(9Z-octadecenoyl)-glycerol + CoA; 2-(9Z-octadecenoyl)-glycerol + dodecanoyl-CoA = 1-dodecanoyl-2-(9Z-octadecenoyl)-glycerol + CoA; 2-(9Z-octadecenoyl)-glycerol + tetradecanoyl-CoA = 1-tetradecanoyl-2-(9Z-octadecenoyl)-glycerol + CoA; 2-(9Z-octadecenoyl)-glycerol + hexadecanoyl-CoA = 1-hexadecanoyl-2-(9Z-octadecenoyl)-glycerol + CoA; 2-(9Z-octadecenoyl)-glycerol + octadecanoyl-CoA = 1-octadecanoyl-2-(9Z-octadecenoyl)-glycerol + CoA; eicosanoyl-CoA + 2-(9Z-octadecenoyl)-glycerol = 1-eicosanoyl-2-(9Z-octadecenoyl)-glycerol + CoA; 2-(9Z-octadecenoyl)-glycerol + (9Z)-octadecenoyl-CoA = 1,2-di-(9Z-octadecenoyl)-glycerol + CoA; 2-(9Z-octadecenoyl)-glycerol + (9Z,12Z)-octadecadienoyl-CoA = 1-(9Z,12Z-octadecadienoyl)-2-(9Z-octadecenoyl)-glycerol + CoA; 2-(9Z-octadecenoyl)-glycerol + (5Z,8Z,11Z,14Z)-eicosatetraenoyl-CoA = 1-(5Z,8Z,11Z,14Z-eicosatetraenoyl)-2-(9Z-octadecenoyl)-glycerol + CoA; a 2-acylglycerol + an acyl-CoA = a 1,2-diacyl-sn-glycerol + CoA; a 2-acylglycerol + an acyl-CoA = a 2,3-diacyl-sn-glycerol + CoA; a 1-acylglycerol + an acyl-CoA = a 1,2-diacylglycerol + CoA; 1-dodecanoylglycerol + (9Z)-octadecenoyl-CoA = 1-dodecanoyl-2-(9Z-octadecenoyl)-glycerol + CoA; 1-tetradecanoylglycerol + (9Z)-octadecenoyl-CoA = 1-tetradecanoyl-2-(9Z-octadecenoyl)-glycerol + CoA; 1-hexadecanoylglycerol + (9Z)-octadecenoyl-CoA = 1-hexadecanoyl-2-(9Z-octadecenoyl)-glycerol + CoA; 1-(9Z-octadecenoyl)-glycerol + (9Z)-octadecenoyl-CoA = 1,2-di-(9Z-octadecenoyl)-glycerol + CoA; 1-(9Z,12Z-octadecadienoyl)-glycerol + (9Z)-octadecenoyl-CoA = 1-(9Z,12Z-octadecadienoyl)-2-(9Z-octadecenoyl)-glycerol + CoA; 1-(9Z,12Z,15Z-octadecatrienoyl)-glycerol + (9Z)-octadecenoyl-CoA = 1-(9Z,12Z,15Z-octadecatrienoyl)-2-(9Z-octadecenoyl)-glycerol + CoA; 1-(5Z,8Z,11Z,14Z-eicosatetraenoyl)-glycerol + (9Z)-octadecenoyl-CoA = 1-(5Z,8Z,11Z,14Z-eicosatetraenoyl)-2-(9Z-octadecenoyl)-glycerol + CoA; a 1-acylglycerol + an acyl-CoA = a 1,3-diacylglycerol + CoA; 1-dodecanoylglycerol + (9Z)-octadecenoyl-CoA = 1-dodecanoyl-3-(9Z-octadecenoyl)-glycerol + CoA; 1-hexadecanoylglycerol + (9Z)-octadecenoyl-CoA = 1-(9Z-octadecenoyl)-3-hexadecanoylglycerol + CoA; 1-octadecanoylglycerol + (9Z)-octadecenoyl-CoA = 1-octadecanoyl-3-(9Z-octadecenoyl)-glycerol + CoA; 1-(9Z-octadecenoyl)-sn-glycerol + (9Z)-octadecenoyl-CoA = 1,3-di-(9Z-octadecenoyl)-glycerol + CoA; 1-(9Z,12Z-octadecadienoyl)-glycerol + (9Z)-octadecenoyl-CoA = 1-(9Z-octadecenoyl)-3-(9Z,12Z-octadecadienoyl)-glycerol + CoA; 1-(9Z,12Z,15Z-octadecatrienoyl)-glycerol + (9Z)-octadecenoyl-CoA = 1-(9Z,12Z,15Z-octadecatrienoyl)-3-(9Z-octadecenoyl)-glycerol + CoA; a 1-acyl-sn-glycerol + an acyl-CoA = a 1,3-diacyl-sn-glycerol + CoA; a 3-acyl-sn-glycerol + an acyl-CoA = a 1,3-diacyl-sn-glycerol + CoA; 3-octadecanoyl-sn-glycerol + (9Z)-octadecenoyl-CoA = 1-(9Z-octadecenoyl)-3-octadecanoyl-sn-glycerol + CoA
- Solute carrier family 25 member 35, 4 proteins: phosphoenolpyruvate(out) = phosphoenolpyruvate(in); a dicarboxylate(in) + sulfate(out) = a dicarboxylate(out) + sulfate(in)
- Diacylglycerol O-acyltransferase 1 (EC 2.3.1.20), 4 proteins: an acyl-CoA + a 1,2-diacyl-sn-glycerol = a triacyl-sn-glycerol + CoA; a 2-acylglycerol + an acyl-CoA = a 1,2-diacyl-sn-glycerol + CoA
- 2-acylglycerol O-acyltransferase 2 (EC 2.3.1.20, 2.3.1.22), 3 proteins: a 2-acylglycerol + an acyl-CoA = a 1,2-diacylglycerol + CoA; 2-(9Z-octadecenoyl)-glycerol + butanoyl-CoA = 1-butanoyl-2-(9Z-octadecenoyl)-glycerol + CoA; 2-(9Z-octadecenoyl)-glycerol + octanoyl-CoA = 1-octanoyl-2-(9Z-octadecenoyl)-glycerol + CoA; 2-(9Z-octadecenoyl)-glycerol + dodecanoyl-CoA = 1-dodecanoyl-2-(9Z-octadecenoyl)-glycerol + CoA; 2-(9Z-octadecenoyl)-glycerol + tetradecanoyl-CoA = 1-tetradecanoyl-2-(9Z-octadecenoyl)-glycerol + CoA; 2-(9Z-octadecenoyl)-glycerol + hexadecanoyl-CoA = 1-hexadecanoyl-2-(9Z-octadecenoyl)-glycerol + CoA; 2-(9Z-octadecenoyl)-glycerol + octadecanoyl-CoA = 1-octadecanoyl-2-(9Z-octadecenoyl)-glycerol + CoA; eicosanoyl-CoA + 2-(9Z-octadecenoyl)-glycerol = 1-eicosanoyl-2-(9Z-octadecenoyl)-glycerol + CoA; 2-(9Z-octadecenoyl)-glycerol + (9Z)-octadecenoyl-CoA = 1,2-di-(9Z-octadecenoyl)-glycerol + CoA; 2-(9Z-octadecenoyl)-glycerol + (9Z,12Z)-octadecadienoyl-CoA = 1-(9Z,12Z-octadecadienoyl)-2-(9Z-octadecenoyl)-glycerol + CoA; 2-(9Z-octadecenoyl)-glycerol + (5Z,8Z,11Z,14Z)-eicosatetraenoyl-CoA = 1-(5Z,8Z,11Z,14Z-eicosatetraenoyl)-2-(9Z-octadecenoyl)-glycerol + CoA; a 2-acylglycerol + an acyl-CoA = a 1,2-diacyl-sn-glycerol + CoA; a 2-acylglycerol + an acyl-CoA = a 2,3-diacyl-sn-glycerol + CoA; a 1-acylglycerol + an acyl-CoA = a 1,2-diacylglycerol + CoA; 1-decanoylglycerol + (9Z)-octadecenoyl-CoA = 1-decanoyl-2-(9Z-octadecenoyl)-glycerol + CoA; 1-dodecanoylglycerol + (9Z)-octadecenoyl-CoA = 1-dodecanoyl-2-(9Z-octadecenoyl)-glycerol + CoA; 1-tetradecanoylglycerol + (9Z)-octadecenoyl-CoA = 1-tetradecanoyl-2-(9Z-octadecenoyl)-glycerol + CoA; 1-hexadecanoylglycerol + (9Z)-octadecenoyl-CoA = 1-hexadecanoyl-2-(9Z-octadecenoyl)-glycerol + CoA; 1-octadecanoylglycerol + (9Z)-octadecenoyl-CoA = 1-octadecanoyl-2-(9Z-octadecenoyl)-glycerol + CoA; 1-(9Z-octadecenoyl)-glycerol + (9Z)-octadecenoyl-CoA = 1,2-di-(9Z-octadecenoyl)-glycerol + CoA; 1-(9Z,12Z-octadecadienoyl)-glycerol + (9Z)-octadecenoyl-CoA = 1-(9Z,12Z-octadecadienoyl)-2-(9Z-octadecenoyl)-glycerol + CoA; 1-(9Z,12Z,15Z-octadecatrienoyl)-glycerol + (9Z)-octadecenoyl-CoA = 1-(9Z,12Z,15Z-octadecatrienoyl)-2-(9Z-octadecenoyl)-glycerol + CoA; 1-(5Z,8Z,11Z,14Z-eicosatetraenoyl)-glycerol + (9Z)-octadecenoyl-CoA = 1-(5Z,8Z,11Z,14Z-eicosatetraenoyl)-2-(9Z-octadecenoyl)-glycerol + CoA; a 1-acylglycerol + an acyl-CoA = a 1,3-diacylglycerol + CoA; 1-decanoylglycerol + (9Z)-octadecenoyl-CoA = 1-decanoyl-3-(9Z-octadecenoyl)-glycerol + CoA; 1-tetradecanoylglycerol + (9Z)-octadecenoyl-CoA = 1-tetradecanoyl-3-(9Z-octadecenoyl)-glycerol + CoA; 1-dodecanoylglycerol + (9Z)-octadecenoyl-CoA = 1-dodecanoyl-3-(9Z-octadecenoyl)-glycerol + CoA; 1-hexadecanoylglycerol + (9Z)-octadecenoyl-CoA = 1-(9Z-octadecenoyl)-3-hexadecanoylglycerol + CoA; 1-octadecanoylglycerol + (9Z)-octadecenoyl-CoA = 1-octadecanoyl-3-(9Z-octadecenoyl)-glycerol + CoA; 1-(9Z-octadecenoyl)-sn-glycerol + (9Z)-octadecenoyl-CoA = 1,3-di-(9Z-octadecenoyl)-glycerol + CoA; 1-(9Z,12Z-octadecadienoyl)-glycerol + (9Z)-octadecenoyl-CoA = 1-(9Z-octadecenoyl)-3-(9Z,12Z-octadecadienoyl)-glycerol + CoA; 1-(9Z,12Z,15Z-octadecatrienoyl)-glycerol + (9Z)-octadecenoyl-CoA = 1-(9Z,12Z,15Z-octadecatrienoyl)-3-(9Z-octadecenoyl)-glycerol + CoA; 1-(5Z,8Z,11Z,14Z-eicosatetraenoyl)-glycerol + (9Z)-octadecenoyl-CoA = 1-(5Z,8Z,11Z,14Z-eicosatetraenoyl)-3-(9Z-octadecenoyl)-glycerol + CoA; 1-O-alkylglycerol + an acyl-CoA = 1-O-alkyl-3-acylglycerol + CoA; 1-O-(9Z-octadecenyl)-glycerol + (9Z)-octadecenoyl-CoA = 1-O-(9Z-octadecyl)-3-(9Z-octadecenoyl)-glycerol + CoA; an acyl-CoA + a 1,2-diacyl-sn-glycerol = a triacyl-sn-glycerol + CoA; 1,2-di-(9Z-octadecenoyl)-sn-glycerol + (9Z)-octadecenoyl-CoA = 1,2,3-tri-(9Z-octadecenoyl)-glycerol + CoA; 1-O-(9Z-octadecyl)-3-(9Z-octadecenoyl)-glycerol + (9Z)-octadecenoyl-CoA = 1-O-(9Z-octadecenyl)-2,3-di-(9Z-octadecenoyl)glycerol + CoA; 1-octanoylglycerol + (9Z)-octadecenoyl-CoA = 1-octanoyl-3-(9Z-octadecenoyl)-glycerol + CoA; 1-O-hexadecylglycerol + (9Z)-octadecenoyl-CoA = 1-O-hexadecyl-3-(9Z)-octadecenoylglycerol + CoA
- Plastoquinone/plastoquinol acyltransferase (EC 2.3.1.20, 2.3.1.314), 2 proteins: an acyl-CoA + a 1,2-diacyl-sn-glycerol = a triacyl-sn-glycerol + CoA; phytol + a fatty acyl-CoA = a fatty acid phytyl ester + CoA
- Phosphoenolpyruvate carboxykinase [GTP], mitochondrial (EC 4.1.1.32, 2.7.11.-), 2 proteins: oxaloacetate + GTP = phosphoenolpyruvate + GDP + CO2; L-threonyl-[protein] + ATP = O-phospho-L-threonyl-[protein] + ADP + H(+)
- Diacylglycerol O-acyltransferase 2 (EC 2.3.1.20), 2 proteins: an acyl-CoA + a 1,2-diacyl-sn-glycerol = a triacyl-sn-glycerol + CoA; 1,2-dihexanoyl-sn-glycerol + (9Z)-octadecenoyl-CoA = 1,2-dihexanoyl-3-(9Z-octadecenoyl)-sn-glycerol + CoA
- Probable diacyglycerol O-acyltransferase tgs1 (EC 2.3.1.20), 2 proteins: an acyl-CoA + a 1,2-diacyl-sn-glycerol = a triacyl-sn-glycerol + CoA
- Probable diacyglycerol O-acyltransferase tgs2 (EC 2.3.1.20, 2.3.1.75), 2 proteins: an acyl-CoA + a 1,2-diacyl-sn-glycerol = a triacyl-sn-glycerol + CoA; a long chain fatty alcohol + a fatty acyl-CoA = a long-chain alcohol wax ester + CoA
- Probable diacyglycerol O-acyltransferase tgs3 (EC 2.3.1.20), 2 proteins: an acyl-CoA + a 1,2-diacyl-sn-glycerol = a triacyl-sn-glycerol + CoA
- Probable diacyglycerol O-acyltransferase Tgs4 (EC 2.3.1.20), 2 proteins: an acyl-CoA + a 1,2-diacyl-sn-glycerol = a triacyl-sn-glycerol + CoA
- Diacylglycerol O-acyltransferase 1-1 (EC 2.3.1.20), 1 protein: an acyl-CoA + a 1,2-diacyl-sn-glycerol = a triacyl-sn-glycerol + CoA
- Diacylglycerol O-acyltransferase 1-2 (EC 2.3.1.20), 1 protein: an acyl-CoA + a 1,2-diacyl-sn-glycerol = a triacyl-sn-glycerol + CoA
- Diacylglycerol O-acyltransferase 1A (EC 2.3.1.20), 1 protein: an acyl-CoA + a 1,2-diacyl-sn-glycerol = a triacyl-sn-glycerol + CoA
- Diacylglycerol O-acyltransferase 1B (EC 2.3.1.20), 1 protein: an acyl-CoA + a 1,2-diacyl-sn-glycerol = a triacyl-sn-glycerol + CoA
- Diacylglycerol O-acyltransferase 1C (EC 2.3.1.20), 1 protein: an acyl-CoA + a 1,2-diacyl-sn-glycerol = a triacyl-sn-glycerol + CoA
- Diacylglycerol O-acyltransferase 3-1 (EC 2.3.1.20), 1 protein: an acyl-CoA + a 1,2-diacyl-sn-glycerol = a triacyl-sn-glycerol + CoA
- Diacylglycerol O-acyltransferase 3-2 (EC 2.3.1.20), 1 protein: an acyl-CoA + a 1,2-diacyl-sn-glycerol = a triacyl-sn-glycerol + CoA
- Diacylglycerol O-acyltransferase 3 (EC 2.3.1.20), 1 protein: an acyl-CoA + a 1,2-diacyl-sn-glycerol = a triacyl-sn-glycerol + CoA
- Glycerol-3-phosphate acyltransferase 9 (EC 2.3.1.15), 1 protein: sn-glycerol 3-phosphate + an acyl-CoA = a 1-acyl-sn-glycero-3-phosphate + CoA
- Phospholipid:diacylglycerol acyltransferase 1 (EC 2.3.1.158), 1 protein: a glycerophospholipid + a 1,2-diacyl-sn-glycerol = a monoacylglycerophospholipid + a triacyl-sn-glycerol
- Wax ester synthase/diacylglycerol acyltransferase 1 (EC 2.3.1.20, 2.3.1.75), 1 protein: a long chain fatty alcohol + a fatty acyl-CoA = a long-chain alcohol wax ester + CoA; an acyl-CoA + a 1,2-diacyl-sn-glycerol = a triacyl-sn-glycerol + CoA
- Wax ester synthase/diacylglycerol acyltransferase 10 (EC 2.3.1.20, 2.3.1.75), 1 protein: an acyl-CoA + a 1,2-diacyl-sn-glycerol = a triacyl-sn-glycerol + CoA; a long chain fatty alcohol + a fatty acyl-CoA = a long-chain alcohol wax ester + CoA
- Wax ester synthase/diacylglycerol acyltransferase 11 (EC 2.3.1.20, 2.3.1.75), 1 protein: an acyl-CoA + a 1,2-diacyl-sn-glycerol = a triacyl-sn-glycerol + CoA; a long chain fatty alcohol + a fatty acyl-CoA = a long-chain alcohol wax ester + CoA
- Wax ester synthase/diacylglycerol acyltransferase 2 (EC 2.3.1.20, 2.3.1.75), 1 protein: an acyl-CoA + a 1,2-diacyl-sn-glycerol = a triacyl-sn-glycerol + CoA; a long chain fatty alcohol + a fatty acyl-CoA = a long-chain alcohol wax ester + CoA
- Wax ester synthase/diacylglycerol acyltransferase 3 (EC 2.3.1.20, 2.3.1.75), 1 protein: an acyl-CoA + a 1,2-diacyl-sn-glycerol = a triacyl-sn-glycerol + CoA; a long chain fatty alcohol + a fatty acyl-CoA = a long-chain alcohol wax ester + CoA
- Wax ester synthase/diacylglycerol acyltransferase 4 (EC 2.3.1.20, 2.3.1.75), 1 protein: an acyl-CoA + a 1,2-diacyl-sn-glycerol = a triacyl-sn-glycerol + CoA; a long chain fatty alcohol + a fatty acyl-CoA = a long-chain alcohol wax ester + CoA
- Wax ester synthase/diacylglycerol acyltransferase 5 (EC 2.3.1.20, 2.3.1.75), 1 protein: a long chain fatty alcohol + a fatty acyl-CoA = a long-chain alcohol wax ester + CoA; an acyl-CoA + a 1,2-diacyl-sn-glycerol = a triacyl-sn-glycerol + CoA
- Wax ester synthase/diacylglycerol acyltransferase 6 (EC 2.3.1.20, 2.3.1.75), 1 protein: an acyl-CoA + a 1,2-diacyl-sn-glycerol = a triacyl-sn-glycerol + CoA; a long chain fatty alcohol + a fatty acyl-CoA = a long-chain alcohol wax ester + CoA
- Wax ester synthase/diacylglycerol acyltransferase 7 (EC 2.3.1.20, 2.3.1.75), 1 protein: an acyl-CoA + a 1,2-diacyl-sn-glycerol = a triacyl-sn-glycerol + CoA; a long chain fatty alcohol + a fatty acyl-CoA = a long-chain alcohol wax ester + CoA
- Wax ester synthase/diacylglycerol acyltransferase 8 (EC 2.3.1.20, 2.3.1.75), 1 protein: an acyl-CoA + a 1,2-diacyl-sn-glycerol = a triacyl-sn-glycerol + CoA; a long chain fatty alcohol + a fatty acyl-CoA = a long-chain alcohol wax ester + CoA
- Wax ester synthase/diacylglycerol acyltransferase 9 (EC 2.3.1.20, 2.3.1.75), 1 protein: an acyl-CoA + a 1,2-diacyl-sn-glycerol = a triacyl-sn-glycerol + CoA; a long chain fatty alcohol + a fatty acyl-CoA = a long-chain alcohol wax ester + CoA
- Glycerol-3-phosphate acyltransferase 3-like (EC 2.3.1.15, 2.3.1.51), 1 protein: sn-glycerol 3-phosphate + an acyl-CoA = a 1-acyl-sn-glycero-3-phosphate + CoA; a 1-acyl-sn-glycero-3-phosphate + an acyl-CoA = a 1,2-diacyl-sn-glycero-3-phosphate + CoA
- 2-acylglycerol O-acyltransferase 3 (EC 2.3.1.20, 2.3.1.22), 1 protein: a 2-acylglycerol + an acyl-CoA = a 1,2-diacylglycerol + CoA; an acyl-CoA + a 1,2-diacyl-sn-glycerol = a triacyl-sn-glycerol + CoA; 2-(9Z-octadecenoyl)-glycerol + (9Z)-octadecenoyl-CoA = 1,2-di-(9Z-octadecenoyl)-sn-glycerol + CoA; 2-(9Z-octadecenoyl)-glycerol + hexadecanoyl-CoA = 1-hexadecanoyl-2-(9Z-octadecenoyl)-sn-glycerol + CoA; 1,2-di-(9Z-octadecenoyl)-sn-glycerol + (9Z)-octadecenoyl-CoA = 1,2,3-tri-(9Z-octadecenoyl)-glycerol + CoA; 1-hexadecanoyl-2-(9Z-octadecenoyl)-sn-glycerol + hexadecanoyl-CoA = 1,3-dihexadecanoyl-2-(9Z-octadecenoyl)glycerol + CoA; all-trans-retinol + hexadecanoyl-CoA = all-trans-retinyl hexadecanoate + CoA; 1-O-(9Z-octadecenyl)-glycerol + (9Z)-octadecenoyl-CoA = 1-O-(9Z-octadecyl)-3-(9Z-octadecenoyl)-glycerol + CoA; 1-O-(9Z-octadecyl)-3-(9Z-octadecenoyl)-glycerol + (9Z)-octadecenoyl-CoA = 1-O-(9Z-octadecenyl)-2,3-di-(9Z-octadecenoyl)glycerol + CoA
- Phospholipid:diacylglycerol acyltransferase (EC 2.3.1.158), 1 protein: a glycerophospholipid + a 1,2-diacyl-sn-glycerol = a monoacylglycerophospholipid + a triacyl-sn-glycerol
- 2-acylglycerol O-acyltransferase 2-A (EC 2.3.1.20, 2.3.1.22), 1 protein: a 2-acylglycerol + an acyl-CoA = a 1,2-diacylglycerol + CoA; a 2-acylglycerol + an acyl-CoA = a 1,2-diacyl-sn-glycerol + CoA; a 2-acylglycerol + an acyl-CoA = a 2,3-diacyl-sn-glycerol + CoA; a 1-acylglycerol + an acyl-CoA = a 1,2-diacylglycerol + CoA; a 1-acylglycerol + an acyl-CoA = a 1,3-diacylglycerol + CoA; 1-O-alkylglycerol + an acyl-CoA = 1-O-alkyl-3-acylglycerol + CoA; an acyl-CoA + a 1,2-diacyl-sn-glycerol = a triacyl-sn-glycerol + CoA
- 2-acylglycerol O-acyltransferase 2-B (EC 2.3.1.20, 2.3.1.22), 1 protein: a 2-acylglycerol + an acyl-CoA = a 1,2-diacylglycerol + CoA; a 2-acylglycerol + an acyl-CoA = a 1,2-diacyl-sn-glycerol + CoA; a 2-acylglycerol + an acyl-CoA = a 2,3-diacyl-sn-glycerol + CoA; a 1-acylglycerol + an acyl-CoA = a 1,2-diacylglycerol + CoA; a 1-acylglycerol + an acyl-CoA = a 1,3-diacylglycerol + CoA; 1-O-alkylglycerol + an acyl-CoA = 1-O-alkyl-3-acylglycerol + CoA; an acyl-CoA + a 1,2-diacyl-sn-glycerol = a triacyl-sn-glycerol + CoA
- Diacylglycerol O-acyltransferase 1 (EC 2.3.1.20, 2.3.1.22), 1 protein: an acyl-CoA + a 1,2-diacyl-sn-glycerol = a triacyl-sn-glycerol + CoA; a 2-acylglycerol + an acyl-CoA = a 1,2-diacylglycerol + CoA; 2-(9Z-octadecenoyl)-glycerol + (9Z)-octadecenoyl-CoA = 1,2-di-(9Z-octadecenoyl)-glycerol + CoA
- Diacylglycerol O-acyltransferase 2A (EC 2.3.1.20), 1 protein: an acyl-CoA + a 1,2-diacyl-sn-glycerol = a triacyl-sn-glycerol + CoA
- Diacylglycerol O-acyltransferase 2B (EC 2.3.1.20), 1 protein: an acyl-CoA + a 1,2-diacyl-sn-glycerol = a triacyl-sn-glycerol + CoA
- Putative diacyglycerol O-acyltransferase MT0231 (EC 2.3.1.20), 1 protein: an acyl-CoA + a 1,2-diacyl-sn-glycerol = a triacyl-sn-glycerol + CoA
- Putative diacyglycerol O-acyltransferase MT0919 (EC 2.3.1.20), 1 protein: an acyl-CoA + a 1,2-diacyl-sn-glycerol = a triacyl-sn-glycerol + CoA
- Putative diacyglycerol O-acyltransferase MT1468 (EC 2.3.1.20), 1 protein: an acyl-CoA + a 1,2-diacyl-sn-glycerol = a triacyl-sn-glycerol + CoA
- Putative diacyglycerol O-acyltransferase MT1809 (EC 2.3.1.20), 1 protein: an acyl-CoA + a 1,2-diacyl-sn-glycerol = a triacyl-sn-glycerol + CoA
- Putative diacyglycerol O-acyltransferase MT2343 (EC 2.3.1.20), 1 protein: an acyl-CoA + a 1,2-diacyl-sn-glycerol = a triacyl-sn-glycerol + CoA
- Putative diacyglycerol O-acyltransferase MT2557 (EC 2.3.1.20), 1 protein: an acyl-CoA + a 1,2-diacyl-sn-glycerol = a triacyl-sn-glycerol + CoA
- Putative diacyglycerol O-acyltransferase MT3172 (EC 2.3.1.20), 1 protein: an acyl-CoA + a 1,2-diacyl-sn-glycerol = a triacyl-sn-glycerol + CoA
- Putative diacyglycerol O-acyltransferase MT3481 (EC 2.3.1.20), 1 protein: an acyl-CoA + a 1,2-diacyl-sn-glycerol = a triacyl-sn-glycerol + CoA
- Putative diacyglycerol O-acyltransferase MT3584 (EC 2.3.1.20), 1 protein: an acyl-CoA + a 1,2-diacyl-sn-glycerol = a triacyl-sn-glycerol + CoA
- Putative diacyglycerol O-acyltransferase MT3848 (EC 2.3.1.20), 1 protein: an acyl-CoA + a 1,2-diacyl-sn-glycerol = a triacyl-sn-glycerol + CoA
- Putative diacyglycerol O-acyltransferase Rv0221 (EC 2.3.1.20), 1 protein: an acyl-CoA + a 1,2-diacyl-sn-glycerol = a triacyl-sn-glycerol + CoA; di-(9Z)-octadecenoylglycerol + (9Z)-octadecenoyl-CoA = 1,2,3-tri-(9Z-octadecenoyl)-glycerol + CoA
- Putative diacyglycerol O-acyltransferase Rv0895 (EC 2.3.1.20), 1 protein: an acyl-CoA + a 1,2-diacyl-sn-glycerol = a triacyl-sn-glycerol + CoA
- Putative diacyglycerol O-acyltransferase Rv1425 (EC 2.3.1.20), 1 protein: an acyl-CoA + a 1,2-diacyl-sn-glycerol = a triacyl-sn-glycerol + CoA
- Putative diacyglycerol O-acyltransferase Rv1760 (EC 2.3.1.20), 1 protein: an acyl-CoA + a 1,2-diacyl-sn-glycerol = a triacyl-sn-glycerol + CoA; di-(9Z)-octadecenoylglycerol + (9Z)-octadecenoyl-CoA = 1,2,3-tri-(9Z-octadecenoyl)-glycerol + CoA
- Putative diacyglycerol O-acyltransferase Rv2285 (EC 2.3.1.20), 1 protein: an acyl-CoA + a 1,2-diacyl-sn-glycerol = a triacyl-sn-glycerol + CoA; di-(9Z)-octadecenoylglycerol + (9Z)-octadecenoyl-CoA = 1,2,3-tri-(9Z-octadecenoyl)-glycerol + CoA
- Putative diacyglycerol O-acyltransferase Rv2484c (EC 2.3.1.20), 1 protein: an acyl-CoA + a 1,2-diacyl-sn-glycerol = a triacyl-sn-glycerol + CoA
- Putative diacyglycerol O-acyltransferase Rv3087 (EC 2.3.1.20), 1 protein: an acyl-CoA + a 1,2-diacyl-sn-glycerol = a triacyl-sn-glycerol + CoA; di-(9Z)-octadecenoylglycerol + (9Z)-octadecenoyl-CoA = 1,2,3-tri-(9Z-octadecenoyl)-glycerol + CoA
- Putative diacyglycerol O-acyltransferase Rv3371 (EC 2.3.1.20), 1 protein: an acyl-CoA + a 1,2-diacyl-sn-glycerol = a triacyl-sn-glycerol + CoA; di-(9Z)-octadecenoylglycerol + (9Z)-octadecenoyl-CoA = 1,2,3-tri-(9Z-octadecenoyl)-glycerol + CoA
- Putative diacyglycerol O-acyltransferase Rv3480c (EC 2.3.1.20), 1 protein: an acyl-CoA + a 1,2-diacyl-sn-glycerol = a triacyl-sn-glycerol + CoA; di-(9Z)-octadecenoylglycerol + (9Z)-octadecenoyl-CoA = 1,2,3-tri-(9Z-octadecenoyl)-glycerol + CoA; hexadecan-1-ol + hexadecanoyl-CoA = hexadecyl hexadecanoate + CoA
- Putative diacyglycerol O-acyltransferase Rv3740c (EC 2.3.1.20), 1 protein: an acyl-CoA + a 1,2-diacyl-sn-glycerol = a triacyl-sn-glycerol + CoA; di-(9Z)-octadecenoylglycerol + (9Z)-octadecenoyl-CoA = 1,2,3-tri-(9Z-octadecenoyl)-glycerol + CoA; hexadecan-1-ol + hexadecanoyl-CoA = hexadecyl hexadecanoate + CoA
- O-acyltransferase WSD (EC 2.3.1.20, 2.3.1.75), 1 protein: a long chain fatty alcohol + a fatty acyl-CoA = a long-chain alcohol wax ester + CoA; an acyl-CoA + a 1,2-diacyl-sn-glycerol = a triacyl-sn-glycerol + CoA; hexadecan-1-ol + hexadecanoyl-CoA = hexadecyl hexadecanoate + CoA; decan-1-ol + hexadecanoyl-CoA = decyl hexadecanoate + CoA
- Putative diacyglycerol O-acyltransferase Mb0919 (EC 2.3.1.20), 1 protein: an acyl-CoA + a 1,2-diacyl-sn-glycerol = a triacyl-sn-glycerol + CoA
- Putative diacyglycerol O-acyltransferase Mb2306 (EC 2.3.1.20), 1 protein: an acyl-CoA + a 1,2-diacyl-sn-glycerol = a triacyl-sn-glycerol + CoA
- Putative diacyglycerol O-acyltransferase Mb3115 (EC 2.3.1.20), 1 protein: an acyl-CoA + a 1,2-diacyl-sn-glycerol = a triacyl-sn-glycerol + CoA
- Putative diacyglycerol O-acyltransferase Mb3154c (EC 2.3.1.20), 1 protein: an acyl-CoA + a 1,2-diacyl-sn-glycerol = a triacyl-sn-glycerol + CoA
- Putative diacyglycerol O-acyltransferase Mb3761c (EC 2.3.1.20), 1 protein: an acyl-CoA + a 1,2-diacyl-sn-glycerol = a triacyl-sn-glycerol + CoA

Pathway: triacylglycerol biosynthesis (glycerolipid metabolism).
